# PYRIMIDINE_RIBONUCLEOSIDES_DEGRADATION_II

Organism: Arabidopsis thaliana
Source: PlantGSEA

pyrimidine ribonucleosides degradation II

Genes (10):
AT4G29570, AT4G29580, AT4G29600, AT4G29610, AT4G29620, AT4G29630, AT4G29640, AT4G29650, CDA1, URH1

Collection: other
